Reaction: N-Acetyl-D-mannosamine + Orthophosphate <=> N-Acetyl-D-mannosamine 6-phosphate + H2O
KEGG reaction R02706

## Equation
N-Acetyl-D-mannosamine + Orthophosphate <=> N-Acetyl-D-mannosamine 6-phosphate + H2O

## Compounds
- H2O (C00001, H2O)
- Orthophosphate (C00009, H3PO4)
- N-Acetyl-D-mannosamine (C00645, C8H15NO6)
- N-Acetyl-D-mannosamine 6-phosphate (C04257, C8H16NO9P)

## Substrate-product pairs
- N-Acetyl-D-mannosamine / N-Acetyl-D-mannosamine 6-phosphate (RC00017)

## Enzymes
- (EC 3.1.3.-)
